Osbpl3 (oxysterol binding protein-like 3)
Mus musculus, PhosphoSitePlus regulatory sites

Protein type: Endoplasmic reticulum
UniProt: D3Z194

Modified sites with a known effect (5):
- T248 phosphorylation: SMDVLHRtYSAPAIN | process: apoptosis, inhibited | note: inhibits insulin secretion | PMID 31509750
- S250 phosphorylation: DVLHRTYsAPAINAI | process: apoptosis, inhibited | note: inhibits insulin secretion | PMID 31509750
- S264 phosphorylation: IQGGAFEsPKKEKRP | process: apoptosis, inhibited | note: inhibits insulin secretion | PMID 31509750
- S302 phosphorylation: SGPVRLHsSNPNLST | process: apoptosis, inhibited | note: inhibits insulin secretion | PMID 31509750
- S303 phosphorylation: GPVRLHSsNPNLSTL | process: apoptosis, inhibited | note: inhibits insulin secretion | PMID 31509750
